Possible Homo sapiens genes, matched automatically to the figure's text: G6PC1, G6PC2, G6PC3, PGD, GPI, PFKM, PFKL, RPIA, TKT, PFKP, FBP1, FBP2, GAMT, GAPDH, GAPDHS, PGK1, PGK2, GLS2, ENO1, ENO2, ENO3, PDK1

Caption: Blue boxes indicate genes up regulated in TP53 mutant samples, green boxes indicate down regulated genes. Blue arrows mark the glycolysis pathway, red arrows indicate the gluconeogenesis pathway and purple arrows indicate regulators of related metabolism pathways.
Paper: TP53 mutation hits energy metabolism and increases glycolysis in breast cancer. Hajnalka Harami-Papp, et al. Oncotarget. 2016 Oct 11;7(41):67183-67195. PMC5341867, Figure 2
Pathway figure: TP53 mutation hits energy metabolism and increases glycolysis in breast cancer
